AY036118 (MGI:MGI:2158419)
GO-CAM causal activity model. Organism: Mus musculus.

Annotated activities:
- AY036118 acts causally upstream of or within positive regulation of cell population proliferation [direct assay: PMID 11740862]
- AY036118 acts causally upstream of or within hemopoiesis [direct assay: PMID 11740862]